EC 1.1.1.58: tagaturonate reductase

Reaction catalysed:
- D-altronate + NAD(+) = keto-D-tagaturonate + NADH + H(+)
Other names: altronate dehydrogenase; altronate oxidoreductase; altronic oxidoreductase; Tagaturonate dehydrogenase
Class: Oxidoreductases (EC 1.-.-.-) > Acting on the CH-OH group of donors (EC 1.1.-.-) > With NAD(+) or NADP(+) as acceptor (EC 1.1.1.-)
Rhea reactions: D-altronate + NAD(+) = keto-D-tagaturonate + NADH + H(+) (RHEA:17813)
Pathways recorded on its proteins:
- Carbohydrate metabolism; pentose and glucuronate interconversion (38)

Swiss-Prot proteins (38 in 38 organisms):
- Bacillus subtilis (strain 168): uxaB (O34354)
- Bacteroides thetaiotaomicron (strain ATCC 29148 / DSM 2079 / JCM 5827 / CCUG 10774 / NCTC 10582 / VPI-5482 / E50): uxaB (Q8A9J0)
- Citrobacter koseri (strain ATCC BAA-895 / CDC 4225-83 / SGSC4696): uxaB (A8AGR0)
- Clostridium acetobutylicum (strain ATCC 824 / DSM 792 / JCM 1419 / IAM 19013 / LMG 5710 / NBRC 13948 / NRRL B-527 / VKM B-1787 / 2291 / W): uxaB (Q97L67)
- Cronobacter sakazakii (strain ATCC BAA-894) (Enterobacter sakazakii): uxaB (A7MPR2)
- Enterobacter sp. (strain 638): uxaB (A4WAF9)
- Escherichia coli (strain 55989 / EAEC): uxaB (B7L7M1)
- Escherichia coli (strain ATCC 8739 / DSM 1576 / NBRC 3972 / NCIMB 8545 / WDCM 00012 / Crooks): uxaB (B1IRT9)
- Escherichia coli (strain K12 / MC4100 / BW2952): uxaB (C4ZWT8)
- Escherichia coli (strain K12): uxaB (P0A6L7)
- Escherichia coli (strain SE11): uxaB (B6IAS4)
- Escherichia coli (strain SMS-3-5 / SECEC): uxaB (B1LF94)
- Escherichia coli (strain UTI89 / UPEC): uxaB (Q1RBP6)
- Escherichia coli O127:H6 (strain E2348/69 / EPEC): uxaB (B7URP8)
- Escherichia coli O139:H28 (strain E24377A / ETEC): uxaB (A7ZLX7)
- Escherichia coli O157:H7: uxaB (P0A6L8)
- Escherichia coli O157:H7 (strain EC4115 / EHEC): uxaB (B5Z1X8)
- Escherichia coli O17:K52:H18 (strain UMN026 / ExPEC): uxaB (B7N4U6)
- Escherichia coli O1:K1 / APEC: uxaB (A1ABA1)
- Escherichia coli O45:K1 (strain S88 / ExPEC): uxaB (B7MMY5)
- Escherichia coli O6:K15:H31 (strain 536 / UPEC): uxaB (Q0THR7)
- Escherichia coli O7:K1 (strain IAI39 / ExPEC): uxaB (B7NIJ4)
- Escherichia coli O8 (strain IAI1): uxaB (B7LZC3)
- Escherichia coli O9:H4 (strain HS): uxaB (A8A074)
- Escherichia fergusonii (strain ATCC 35469 / DSM 13698 / CCUG 18766 / IAM 14443 / JCM 21226 / LMG 7866 / NBRC 102419 / NCTC 12128 / CDC 0568-73): uxaB (B7LRD0)
- Halalkalibacterium halodurans (strain ATCC BAA-125 / DSM 18197 / FERM 7344 / JCM 9153 / C-125) (Bacillus halodurans): uxaB (Q9KFI7)
- Klebsiella pneumoniae subsp. pneumoniae (strain ATCC 700721 / MGH 78578): uxaB (A6T900)
- Klebsiella variicola (strain 342) (Klebsiella pneumoniae): uxaB (B5XQU5)
- Pectobacterium atrosepticum (strain SCRI 1043 / ATCC BAA-672) (Erwinia carotovora subsp. atroseptica): uxaB (Q6D9G9)
- Pectobacterium carotovorum subsp. carotovorum (strain PC1): uxaB (C6DKE8)
- Phocaeicola vulgatus (strain ATCC 8482 / DSM 1447 / JCM 5826 / CCUG 4940 / NBRC 14291 / NCTC 11154) (Bacteroides vulgatus): uxaB (A6L4U5)
- Shigella flexneri: uxaB (Q83RE1)
- Shigella flexneri serotype 5b (strain 8401): uxaB (Q0T4K8)
- Shigella sonnei (strain Ss046): uxaB (Q3Z1Q7)
- Yersinia enterocolitica serotype O:8 / biotype 1B (strain NCTC 13174 / 8081): uxaB (A1JR24)
- Yersinia pestis: uxaB (Q8ZIC5)
- Yersinia pestis (strain Pestoides F): uxaB (A4THM0)
- Yersinia pestis bv. Antiqua (strain Nepal516): uxaB (Q1CMJ9)
